A glycan

Properties:
Mass: 520.5
Composition: (Glc)2 (Glc1SH)1

The glycan described above: (Glc)2 (Glc1SH)1
KEGG glycan G12488

Cross-references:
CCSD
:
26081
